# Boc-Asn
KEGG compound C01410
Also called: N-alpha-Boc-L-asparagine

Properties:
* Formula: C9H16N2O5
* Exact mass: 232.1059
* Mol weight: 232.23

Cross-references:
* CAS: 7536-55-2
* PubChem: 4598
* ChEBI: 3146
* NIKKAJI: J307.866C
